An EHMT2/NFYA-ALDH2 signaling axis modulates the RAF pathway to regulate paclitaxel resistance in lung cancer
An EHMT2/NFYA-ALDH2 signaling axis modulates the RAF pathway to regulate paclitaxel resistance in lung cancer. Wenjing Wang, et al. Mol Cancer. 2022;21:106. PMC9044593, F8

Schematic diagram showing the mechanism of ALDH2-mediated PTX resistance and potential treatment strategies. A Regulation of ALDH2 by EHMT2 and NFYA significantly decreases the efficacy of paclitaxel in NSCLC/PTX resistant cells. B Epigenetic downregulation of ALDH2 by JIB04 reverses paclitaxel resistance. C Pharmacological inhibition of ALDH2 by DZN or DSF reverses paclitaxel resistance

Text mining of the figure suggests these Homo sapiens genes: EHMT2, NFYA, ALDH2
Text mining of the figure suggests these Mus musculus genes: Ehmt2, Nfya, Aldh2, ras
